D-3-Amino-isobutanoate (cpd00886) in ModelSEED biochemistry

formula C4H9NO2, charge 0, mass 103.0; SMILES C[C@H](C[NH3+])C(=O)[O-]; InChIKey QCHPKSFMDHPSNR-GSVOUGTGSA-N

Synonyms: (2R)-3-ammonio-2-methylpropanoate; (2R)-3-azaniumyl-2-methylpropanoate; (R)-3-Amino-2-methylpropanoate; (R)-3-amino-2-methylpropanoate; 2-methyl-beta-alanine

KEGG C01205; MetaCyc CPD-471; ChEBI 57731; BiGG 3aib__D

Formed in:
- H2O + 2 H+ + 3-Ureidoisobutyrate => CO2 + NH3 + D-3-Amino-isobutanoate (rxn15489, EC 3.5.1.6)
Consumed in:
- 2-Oxoglutarate + D-3-Amino-isobutanoate <=> L-Glutamate + 3-Oxo-2-methylpropanoate (rxn01481, EC 2.6.1.40)
- Pyruvate + D-3-Amino-isobutanoate <=> L-Alanine + 3-Oxo-2-methylpropanoate (rxn01482, EC 2.6.1.40)
- Pyruvate + D-3-Amino-isobutanoate <=> L-Alanine + (S)-Methylmalonate semialdehyde (rxn15297, EC 2.6.1.40)